Scott2024 - Genome-scale metabolic model of Clostridium luticellarii (BioModels MODEL2411260001): Lysine biosynthesis
Organism: Clostridium luticellarii
8 reactions and 11 genes.
The model assigns no subsystems; reactions are grouped by the KEGG pathway of their KEGG reaction, so a group may be only a fragment of its pathway.

1. Homoserine dehydrogenase (NADPH), EC 1.1.1.3
   L-Homoserine + NADP+ <-> L-Aspartate 4-semialdehyde + H+ + NADPH  (cytosol)
   Genes: CLJU_RS03520

2. Aspartate-semialdehyde dehydrogenase, EC 1.2.1.11
   L-Aspartate 4-semialdehyde + NADP+ + Phosphate <-> 4-Phospho-L-aspartate + H+ + NADPH  (cytosol)
   Genes: CLJU_RS17045

3. Aspartate kinase, EC 2.7.2.4
   L-Aspartate + ATP <-> 4-Phospho-L-aspartate + ADP  (cytosol)
   Genes: PRR85376.1 or PRR83338.1

4. Succinyl-diaminopimelate desuccinylase, EC 3.5.1.18
   H2O + N-Succinyl-LL-2,6-diaminoheptanedioate -> LL-2,6-Diaminoheptanedioate + Succinate  (cytosol)
   Genes: PRR85381.1

5. Diaminopimelate epimerase, EC 5.1.1.7
   LL-2,6-Diaminoheptanedioate <-> Meso-2,6-Diaminoheptanedioate  (cytosol)
   Genes: CLJU_RS05285

6. Diaminopimelate decarboxylase, EC 4.1.1.20
   Meso-2,6-Diaminoheptanedioate + H+ -> CO2 + L-Lysine  (cytosol)
   Genes: PRR85375.1

7. Succinyldiaminopimelate transaminase, EC 2.6.1.17
   2-Oxoglutarate + N-Succinyl-LL-2,6-diaminoheptanedioate <-> L-Glutamate + N-Succinyl-2-L-amino-6-oxoheptanedioate  (cytosol)
   Genes: CLJU_RS10560

8. LL-diaminopimelate aminotransferase, EC 2.6.1.83
   L-Glutamate + H2O + H+ + 2,3,4,5-Tetrahydrodipicolinate -> LL-2,6-Diaminoheptanedioate + 2-Oxoglutarate  (cytosol)
   Genes: PRR86662.1 or PRR86249.1 or PRR82976.1